# 5'(3')-deoxyribonucleotidase, mitochondrial (gene NT5M, UniProt Q9NPB1, HMDBP00008); also called 5',3'-nucleotidase, mitochondrial, Deoxy-5'-nucleotidase 2, dNT-2

Organism: Homo sapiens
EC: 3.1.3.-
Location: Mitochondrion
General function: Involved in phosphatase activity
Specific function: Dephosphorylates specifically the 5' and 2'(3')-phosphates of uracil and thymine deoxyribonucleotides, and so protects mitochondrial DNA replication from excess dTTP. Has only marginal activity towards dIMP and dGMP.
Domains: NT5C (PF06941)

## Reactions
reaction R00183 (experimental data)
reaction R00511 (experimental data)
reaction R00963 (experimental data)
reaction R01126 (experimental data)
reaction R01227 (experimental data)
reaction R01569 (experimental data)
reaction R01664 (experimental data)
reaction R01968 (experimental data)
reaction R02088 (experimental data)
reaction R02323 (experimental data)
reaction R02719 (experimental data)
reaction R03346 (experimental data)

## Associated metabolites
Magnesium; dIMP; Deoxycytidine; Adenosine monophosphate; Adenosine; Deoxyguanosine; Cytidine; Cytidine monophosphate; Deoxyadenosine; Guanosine; Inosinic acid; Inosine; Nicotinamide ribotide; Thymidine; Uridine 5'-monophosphate; Uridine; Xanthosine; Nicotinamide riboside; Deoxyadenosine monophosphate; 2'-Deoxyguanosine 5'-monophosphate; Nicotinic acid mononucleotide; dCMP; 5-Thymidylic acid; Guanosine monophosphate; Phosphate; Xanthylic acid; Thymidine 3',5'-cyclic monophosphate; Water; Nicotinic acid ribonucleoside

## Pathways
Nicotinate and nicotinamide metabolism (map00760); Purine metabolism (map00230); Pyrimidine metabolism (map00240)

## Gene Ontology
Biological process: dUMP catabolic process; pyrimidine nucleoside catabolic process; pyrimidine nucleobase metabolic process; pyrimidine deoxyribonucleotide catabolic process; DNA replication
Cellular component: mitochondrial matrix
Function: phosphoric ester hydrolase activity; phosphatase activity; catalytic activity; hydrolase activity; hydrolase activity, acting on ester bonds
Molecular function: 5'-nucleotidase activity; metal ion binding; nucleotide binding

## References
PMID 15489334, PMID 10899995, PMID 12352955